RHEA:38483: a 2,3-diacyl-sn-glycerol + H2O = a 2-acylglycerol + a fatty acid + H(+)

Left side:
- a 2,3-diacyl-sn-glycerol [2,3-diacyl-sn-glycerol]: CHEBI:75524; formula C5H6O5R2, charge 0; SMILES [1*]C(=O)OC[C@@H](CO)OC([2*])=O
- H2O [water]: CHEBI:15377; formula H2O, charge 0; SMILES O
Right side:
- a 2-acylglycerol [2-monoglyceride]: CHEBI:17389; formula C4H7O4R, charge 0; SMILES [1*]C(=O)OC(CO)CO
- a fatty acid [fatty acid anion]: CHEBI:28868; formula CO2R, charge -1; SMILES *C(=O)[O-]
- H(+) [hydron]: CHEBI:15378; formula H, charge 1; SMILES [H+]
Reaction SMILES (left to right): [1*]C(=O)OC[C@@H](CO)OC([2*])=O.[H]O[H]>>[1*]C(=O)OC(CO)CO.*C(=O)[O-].[H+]
Status: approved, chemically balanced.
Gene Ontology function: GO:0120516 diacylglycerol lipase activity
Specific form of: a 1,2-diacylglycerol + H2O = a monoacylglycerol + a fatty acid + H(+) (RHEA:44444)
General form of 1 reaction(s):
- 2,3-di-(9Z)-octadecenoyl-sn-glycerol + H2O = 2-(9Z-octadecenoyl)-glycerol + (9Z)-octadecenoate + H(+) (RHEA:38383)

Literature: PMID:19800417
